1,2-D-Glucosyl-5-D-(galactosyloxy)-L-lysine-procollagen
KEGG compound C04759
Also called: Procollagen alpha-D-glucosyl-1,2-beta-D-galactosyl-L-hydroxylysine

Properties
Formula: C19H33N3O13R2

Reactions
UDP-glucose + 5-(D-Galactosyloxy)-L-lysine-procollagen <=> UDP + 1,2-D-Glucosyl-5-D-(galactosyloxy)-L-lysine-procollagen (R04491, EC 2.4.1.66)

Comment
Generic compound in reaction hierarchy

Cross-references
PubChem: 7327
